GBB_signaling_pathway

Organism: multiple species (generic pathway)
Source: PANTHER Pathway P06214

Steps (the source gives no order; links and order are inferred where one step's product is used by another), forming a cycle whose starting point here is arbitrary:

Step 1. State transition
Inputs: MAD
Outputs: 3 MAD
Takes place in: cytosol
Where:
  MAD: family of Drosophila melanogaster Mad
  MAD (as a complex) = complex of MAD
Next: step 2

Step 2. State transition
Inputs: 3 MAD + MED
Outputs: MAD + MED/ phosphoMAD
Takes place in: cytosol
Where:
  MED: family of Drosophila melanogaster Mad, Med
  MED/ phosphoMAD = complex of 2 MAD, MED
Next: step 3

Step 3. Transport
Inputs: MED/ phosphoMAD [cytosol]
Outputs: MED/ phosphoMAD [nucleus]
Next: step 14, step 4, step 15

Step 4. Dissociation
Inputs: MED/ phosphoMAD
Outputs: MAD + MED
Takes place in: nucleus
Catalysed by: PDP | PPM1A
Where:
  PDP: family of Drosophila melanogaster Pdp
  PPM1A: family of Drosophila melanogaster alph
Next: step 5, step 6, step 7

Step 5. Transport
Inputs: MED [nucleus]
Outputs: MED [cytosol]
Next: step 2

Step 6. Transport
Inputs: MAD [nucleus]
Outputs: MAD [cytosol]
Next: step 25, step 11, step 8

Step 7. Transport
Inputs: MAD [nucleus]
Outputs: MAD [cytosol]
Next: step 25, step 11, step 8

Step 8. Heterodimer association
Inputs: MAD + phosphoTKV/ GBB/WIT
Outputs: phosphoTKV/ GBB/WIT MAD
Takes place in: cytosol
Where:
  phosphoTKV/ GBB/WIT = complex of 2 TKV, 2 GBB, 2 WIT
  TKV (as a complex) = complex of TKV
  TKV: family of Drosophila melanogaster tkv
  GBB (as a complex) = complex of GBB
  GBB: family of Drosophila melanogaster gbb
  WIT (as a complex) = complex of WIT
  WIT: family of Drosophila melanogaster wit
  phosphoTKV/ GBB/WIT MAD = complex of 2 WIT, 2 GBB, 2 TKV, MAD
Next: step 9

Step 9. State transition
Inputs: 2 ATP + phosphoTKV/ GBB/WIT MAD
Outputs: phosphoTKV/ GBB/WIT phosphoMAD + 2 ADP
Takes place in: cytosol
Catalysed by: TKV
Where:
  phosphoTKV/ GBB/WIT phosphoMAD = complex of 2 TKV, MAD, 2 WIT, 2 GBB
Next: step 10

Step 10. Dissociation
Inputs: phosphoTKV/ GBB/WIT phosphoMAD
Outputs: MAD + phosphoTKV/ GBB/WIT
Takes place in: cytosol
Next: step 8

Step 11. Heterodimer association
Inputs: MAD + phosphoSAX/ GBB/WIT
Outputs: phosphoSAX/ GBB/WIT MAD
Takes place in: cytosol
Where:
  phosphoSAX/ GBB/WIT = complex of 2 SAX, 2 WIT, 2 GBB
  SAX (as a complex) = complex of SAX
  SAX: family of Drosophila melanogaster sax
  phosphoSAX/ GBB/WIT MAD = complex of MAD, 2 WIT, 2 GBB, 2 SAX
Next: step 12

Step 12. State transition
Inputs: 2 ATP + phosphoSAX/ GBB/WIT MAD
Outputs: phosphoSAX/ GBB/WIT phosphoMAD + 2 ADP
Takes place in: cytosol
Catalysed by: SAX
Where:
  phosphoSAX/ GBB/WIT phosphoMAD = complex of 2 WIT, MAD, 2 GBB, 2 SAX
Next: step 13

Step 13. Dissociation
Inputs: phosphoSAX/ GBB/WIT phosphoMAD
Outputs: MAD + phosphoSAX/ GBB/WIT
Takes place in: cytosol
Next: step 11

Step 14. Heterodimer association
Inputs: SHN + MED/ phosphoMAD
Outputs: SHN/MED/ phosphoMAD
Takes place in: nucleus
Where:
  SHN/MED/ phosphoMAD = complex of 2 MAD, SHN, MED

Step 15. Heterodimer association
Inputs: MED/ phosphoMAD + NEJ
Outputs: NEJ/MED/ phosphoMAD
Takes place in: nucleus
Where:
  NEJ: family of Drosophila melanogaster nej
  NEJ/MED/ phosphoMAD = complex of NEJ, MED, 2 MAD

Step 16. Transport
Inputs: proGBB [Golgi apparatus]
Outputs: proGBB
Where:
  proGBB = complex of 2 GBB, 2 ?
  ? (as a complex) = complex of ?
Next: step 17

Step 17. Dissociation
Inputs: proGBB
Outputs: 2 GBB + 2 ?
Next: step 34, step 20

Step 18. State transition
Inputs: SAX
Outputs: 2 SAX
Takes place in: endoplasmic reticulum
Next: step 19

Step 19. Transport
Inputs: 2 SAX [endoplasmic reticulum]
Outputs: 2 SAX [cytosol]
Next: step 20

Step 20. Heterodimer association
Inputs: 2 GBB + 2 SAX [cytosol]
Outputs: GBB/ SAX [cytosol]
Where:
  GBB/ SAX = complex of 2 GBB, 2 SAX
Next: step 23, step 39

Step 21. State transition
Inputs: PUT
Outputs: 2 PUT
Takes place in: endoplasmic reticulum
Where:
  PUT: family of Drosophila melanogaster put
  PUT (as a complex) = complex of PUT
Next: step 22

Step 22. Transport
Inputs: 2 PUT [endoplasmic reticulum]
Outputs: 2 PUT [cytosol]
Next: step 23

Step 23. Heterodimer association
Inputs: 2 PUT + GBB/ SAX
Outputs: SAX/GBB/ PUT
Takes place in: cytosol
Where:
  SAX/GBB/ PUT = complex of 2 SAX, 2 PUT, 2 GBB
Next: step 24

Step 24. State transition
Inputs: SAX/GBB/ PUT + 10 ATP
Outputs: phosphoSAX/ GBB/PUT + 10 ADP
Takes place in: cytosol
Catalysed by: PUT
Where:
  phosphoSAX/ GBB/PUT = complex of 2 SAX, 2 GBB, 2 PUT
Next: step 25

Step 25. Heterodimer association
Inputs: MAD + phosphoSAX/ GBB/PUT
Outputs: phosphoSAX/ GBB/PUT MAD
Takes place in: cytosol
Where:
  phosphoSAX/ GBB/PUT MAD = complex of 2 PUT, MAD, 2 GBB, 2 SAX
Next: step 26

Step 26. State transition
Inputs: phosphoSAX/ GBB/PUT MAD + 2 ATP
Outputs: phosphoSAX/ GBB/PUT phosphoMAD + 2 ADP
Takes place in: cytosol
Catalysed by: SAX
Where:
  phosphoSAX/ GBB/PUT phosphoMAD = complex of 2 SAX, MAD, 2 PUT, 2 GBB
Next: step 27

Step 27. Dissociation
Inputs: phosphoSAX/ GBB/PUT phosphoMAD
Outputs: MAD + phosphoSAX/ GBB/PUT
Takes place in: cytosol
Next: step 25

Step 28. Dissociation
Inputs: phosphoMAD LACK
Outputs: LACK + MAD
Takes place in: cytosol
Where:
  phosphoMAD LACK = complex of LACK, MAD
  LACK: family of Drosophila melanogaster Smurf
Next: step 31, step 29

Step 29. Heterodimer association
Inputs: MAD + LACK
Outputs: phosphoMAD LACK
Takes place in: cytosol
Next: step 30

Step 30. State transition
Inputs: phosphoMAD LACK
Outputs: phosphoMAD LACK
Takes place in: cytosol
Catalysed by: LACK
Next: step 28

Step 31. State transition
Inputs: MAD
Outputs: (degraded)
Takes place in: cytosol

Step 32. State transition
Inputs: TKV
Outputs: 2 TKV
Takes place in: endoplasmic reticulum
Next: step 33

Step 33. Transport
Inputs: 2 TKV [endoplasmic reticulum]
Outputs: 2 TKV [cytosol]
Next: step 34

Step 34. Heterodimer association
Inputs: 2 GBB + 2 TKV [cytosol]
Outputs: GBB/ TKV [cytosol]
Where:
  GBB/ TKV = complex of 2 TKV, 2 GBB
Next: step 40

Step 35. State transition
Inputs: WIT
Outputs: 2 WIT
Takes place in: endoplasmic reticulum
Next: step 37, step 38

Step 36. State transition
Inputs: WIT
Outputs: 2 WIT
Takes place in: endoplasmic reticulum
Next: step 37, step 38

Step 37. Transport
Inputs: 2 WIT [endoplasmic reticulum]
Outputs: 2 WIT [cytosol]
Next: step 39, step 40

Step 38. Transport
Inputs: 2 WIT [endoplasmic reticulum]
Outputs: 2 WIT [cytosol]
Next: step 39, step 40

Step 39. Heterodimer association
Inputs: GBB/ SAX + 2 WIT
Outputs: SAX/GBB/ WIT
Takes place in: cytosol
Where:
  SAX/GBB/ WIT = complex of 2 GBB, 2 WIT, 2 SAX

Step 40. Heterodimer association
Inputs: GBB/ TKV + 2 WIT
Outputs: TKV/GBB/ WIT
Takes place in: cytosol
Where:
  TKV/GBB/ WIT = complex of 2 GBB, 2 WIT, 2 TKV

Step 41. State transition
Inputs: 8 ATP + 2 TKV
Outputs: 2 TKV + 8 ADP
Takes place in: cytosol
Catalysed by: WIT

Step 42. Truncation
Inputs: 2 GBB full length
Outputs: 2 GBB + 2 ?
Takes place in: Golgi apparatus
Catalysed by: FUR1
Where:
  GBB full length (as a complex) = complex of GBB full length
  FUR1: family of Drosophila melanogaster Fur1

Step 43. State transition
Inputs: 10 ATP + 2 SAX
Outputs: 2 SAX + 10 ADP
Takes place in: cytosol
Catalysed by: WIT